# PDE1C
Type: protein
Organism: Homo sapiens
Identifier: Q14123
Protein name: Dual specificity calcium/calmodulin-dependent 3',5'-cyclic nucleotide phosphodiesterase 1C

Curated causal relations that act on it:
1. 3-isobutyl-1-methyl-7H-xanthine (small molecule) down-regulates the activity of PDE1C by chemical inhibition.
  Evidence (PMID 22014080; Homo sapiens): Until now, very few inhibitors of PDE1 were available for evaluating the contribution of PDE1 in tissue and cell function. Vinpocetine (Ahn et al., 1989) and 8-methoxymethyl-IBMX (Ahn et al., 1997) are common PDE1 inhibitors.